Regulated entity: Neutrophil_activation
Type: phenotype
Organism: Homo sapiens
Identifier: SIGNOR-PH211

Curated causal relations that act on it:
1. CXCL1 (Growth-regulated alpha protein) up-regulates Neutrophil_activation (phenotype) (indirect).
  Evidence (PMID 35022267; Homo sapiens, neutrophil): Chemotherapy-induced infiltration of neutrophils promotes pancreatic cancer metastasis via Gas6/AXL signalling axis. neutrophils are recruited to the metastatic liver via CXCL1 and 2 secretion by metastatic tumour cells. These neutrophils express growth arrest specific 6 (Gas6) which leads to AXL receptor activation on tumour cells enabling their regrowth.Taken together, these results show that the neutrophil attracting cytokines Cxcl1 and 2 are highly expressed in metastatic livers in response to gemcitabine withdrawal and this favours CXCR2-dependent recruitment of neutrophils at the hepatic metastatic site.
2. CXCL2 (C-X-C motif chemokine 2) up-regulates Neutrophil_activation (phenotype) (indirect).
  Evidence (PMID 35022267; Homo sapiens, neutrophil): Chemotherapy-induced infiltration of neutrophils promotes pancreatic cancer metastasis via Gas6/AXL signalling axis. neutrophils are recruited to the metastatic liver via CXCL1 and 2 secretion by metastatic tumour cells. These neutrophils express growth arrest specific 6 (Gas6) which leads to AXL receptor activation on tumour cells enabling their regrowth.Taken together, these results show that the neutrophil attracting cytokines Cxcl1 and 2 are highly expressed in metastatic livers in response to gemcitabine withdrawal and this favours CXCR2-dependent recruitment of neutrophils at the hepatic metastatic site.
3. CXCL5 (C-X-C motif chemokine 5) up-regulates Neutrophil_activation (phenotype) (indirect).
  Evidence (PMID 34237033; Homo sapiens, neutrophil): We demonstrate that collagen-induced DDR1 activation in cancer cells is a major stimulus for CXCL5 production, resulting in the recruitment of tumor-associated neutrophils (TANs), the formation of neutrophil extracellular traps (NETs), and subsequent cancer cell invasion and metastasis.
4. MPO-ANCA (complex: ) up-regulates Neutrophil_activation (phenotype) (indirect).
  Evidence (PMID 2161532; Homo sapiens, blood serum): ANCA cause normal human neutrophils to undergo an oxidative burst and degranulate. Both ANCA phenotypes (i.e., cytoplasmic-pattern ANCA and myeloperoxidase-specific ANCA) induce neutrophil activation.
5. Pr3-ANCA (complex: ) up-regulates Neutrophil_activation (phenotype) (indirect).
  Evidence (PMID 2161532; Homo sapiens, blood serum): ANCA cause normal human neutrophils to undergo an oxidative burst and degranulate. Both ANCA phenotypes (i.e., cytoplasmic-pattern ANCA and myeloperoxidase-specific ANCA) induce neutrophil activation.